Type: protein
Organism: Homo sapiens

Curated causal relations that act on it:
ERK1/2 (protein family: MAPK3, MAPK1) up-regulates the activity of [this protein] by phosphorylation at Ser734 (SLKGKPLsEAIHLLQ).
  Evidence (PMID 11301320; in vitro): Here we show that epidermal growth factor regulates the activities of the p160 [this protein] through the extracellular signal-regulated kinase (ERK) family of mitogen-activated protein kinases. ERKs phosphorylate [this protein] at a specific site, Ser-736, the integrity of which is required for full growth factor induction of [this protein] transcriptional activation and coactivator function.

Regulated entity: GRIP1
Identifier: Q9Y3R0
Protein name: Glutamate receptor-interacting protein 1